atrazine degradation II

Source: MetaCyc pathway diagram

Processes:
1. O2 + atrazine + A(H2) => H2O + A + deethylsimazine + acetone
   catalysed by: AtrA
2. A(H2) + atrazine + O2 => acetaldehyde + A + deethylatrazine + H2O
   catalysed by: AtrA

Identifier: PWY-5727
